MNXR194087: reaction in the MetaNetX namespace

Reaction: holo-[peptidyl-carrier protein] (MNXM1090317) + L-arginyl-AMP (MNXM747805) = L-arginyl-[peptidyl-carrier protein] (MNXM1134979) + AMP (MNXM728294)
Not balanced or not checked.
Compounds:
- holo-[peptidyl-carrier protein] (MNXM1090317; rheaG:11480)
- L-arginyl-AMP (MNXM747805; chebi:144944), C16H27N9O8P, charge 1, SMILES NC(=[NH2+])NCCC[C@H]([NH3+])C(=O)OP(=O)([O-])OC[C@H]1O[C@@H](N2C=NC3=C2N=CN=C3N)[C@H](O)[C@@H]1O
- L-arginyl-[peptidyl-carrier protein] (MNXM1134979; rheaG:15940)
- AMP (MNXM728294; chebi:456215), C10H12N5O7P, charge -2, SMILES NC1=NC=NC2=C1N=CN2[C@@H]1O[C@H](COP(=O)([O-])[O-])[C@@H](O)[C@H]1O

The same reaction in each source database:
- Rhea 62500: L-arginyl-AMP + holo-[peptidyl-carrier protein] = L-arginyl-[peptidyl-carrier protein] + AMP + H(+)
